indole-3-glyoxylate (cpd27284) in ModelSEED biochemistry

formula C10H6NO3, charge -1, mass 189.0; SMILES O=C([O-])C(=O)c1c[nH]c2ccccc12; InChIKey DWLVFWDCSFTDOD-UHFFFAOYSA-M

Synonyms: 2-(1H-indol-3-yl)-2-oxoacetate; 2-(indol-3-yl)-2-oxoacetate

MetaCyc INDOLE-3-GLYOXYLATE

Formed in:
- indole-3-glycolate => 2 H+ + indole-3-glyoxylate (rxn24076, EC 1.13.99.3)
- H2O + 3-indoleglyoxal + Acceptor <=> H+ + Donor-H2 + indole-3-glyoxylate (rxn24080, EC 1.2.1.5)
- Acceptor + indole-3-glycolate <=> Donor-H2 + indole-3-glyoxylate (rxn41397)
- O2 + indole-3-glycolate => H2O2 + indole-3-glyoxylate (rxn59050)